MICALL2
Organism: Homo sapiens
Identifier: Q8IY33
Protein name: MICAL-like protein 2

Regulation collected from pathway and interaction resources:
- HIF1A (Hypoxia-inducible factor 1-alpha) regulates transcription of MICALL2 [HOCOMOCO, PAZAR, DoRothEA confidence C; PMID 21447827]
- Binding partners, no direction known: ACTN1 [HuRI, InnateDB, IntAct; PMID 25416956, 32296183]; ACTN2 [HuRI, InnateDB, IntAct; PMID 25416956, 31515488, 32296183]; ACTN4 [HuRI, KEGG]; RAB8A [HINT, KEGG; PMID 26824392, 29125462]

Intercellular roles and location: intracellular, plasma membrane, tight junction